Pathway figure: Exosome biogenesis and composition
Paper: Regulation of exosome production and cargo sorting. Hong Wei, et al. Int J Biol Sci. 2021;17(1):163-177. PMC7757038, Figure 1
Possible Homo sapiens genes, matched automatically to the figure's text: ARF6, RAB27A, RAB27B, RAI1, RAB35, CD63, CD9, CD81, CD82, TSG101, MT-TA

Caption: Schematic illustration of exosome biogenesis and composition. Exosomes originate from the inward budding of endosomal multivesicular bodies (MVB). Some of the MVBs formed are transported by associated RAB proteins to fuse with the membrane. MVB can be degraded upon fusion with the lysosome or can release intraluminal vesicles (ILVs) into the extracellular space upon fusion with the plasma membrane. Cells release exosome via the classic pathway and the direct pathway. Subsequently, exosomes can be uptaken by recipient cells via exosomal fusion, endocytosis and juxtacrine signaling to transfer RNA and protein content. Exosomes are surrounded by a phospholipid bilayer and carry various biological species, including proteins, DNA, RNA, lipids and metabolites.
